Data on one enzyme class from the literature (BRENDA) (part 2 of 2)
Natural substrates and products in Methanocaldococcus jannaschii: H2 + coenzyme F420 -> reduced coenzyme F420 (enzyme of methanogenesis pathway) [Shah 1990]
Substrates and products in Methanocaldococcus jannaschii: H2 + coenzyme F420 -> reduced coenzyme F420 [Shah 1990]; H2 + methyl viologen -> ? [Shah 1990]
Activators (+) in Methanocaldococcus jannaschii: 2 times higher activity in biological buffers like Tris or EPPS compared with phosphate buffer [Shah 1990]
Specific activity in Methanocaldococcus jannaschii: 5.2 µmol/min/mg (purified enzyme with F420) [Shah 1990]; 16 µmol/min/mg (purified enzyme with methyl viologen) [Shah 1990]
Subunits in Methanocaldococcus jannaschii: multimer (alpha,beta,gamma 48000 + 32000 + 25000, SDS-PAGE, exact subunit composition not known) [Shah 1990]
Molecular weight in Methanocaldococcus jannaschii: 115000 Da (smallest species with enzymatic activity, native SDS-PAGE) [Shah 1990]; 990000 Da (native SDS-PAGE) [Shah 1990]
pH optimum in Methanocaldococcus jannaschii: 7 (F420 reduction) [Shah 1990]; 10 (optimum pH for methyl viologen reduction above pH 10) [Shah 1990]
Temperature optimum in Methanocaldococcus jannaschii: 80-90 °C [Shah 1990]
Temperature range in Methanocaldococcus jannaschii: 25-90 °C (F420 reduction) [Shah 1990]; 40-103 °C (at 103°C low activity with methyl viologen) [Shah 1990]
pH stability in Methanocaldococcus jannaschii: 10 (unstable above pH 10) [Shah 1990]
Thermal stability in Methanocaldococcus jannaschii: 70 °C (stable for more than 3 h, methyl viologen-linked activity more stable against heating than F420-linked activity) [Shah 1990]
Storage in Methanocaldococcus jannaschii: -70°C, loss of high temperature activity [Shah 1990]; 4°C, 5% loss of activity within 24 h [Shah 1990]
Purification in Methanocaldococcus jannaschii: partial [Shah 1990]
Natural substrates and products in Methanospirillum hungatei: H2 + coenzyme F420 -> reduced coenzyme F420 (enzyme of methanogenesis pathway) [Sprott 1987]
Substrates and products in Methanospirillum hungatei: H2 + benzyl viologen -> ? [Sprott 1987]; H2 + coenzyme F420 -> reduced coenzyme F420 [Sprott 1987]
Cofactors in Methanospirillum hungatei: no requirement for added FAD [Sprott 1987]
Metals and ions in Methanospirillum hungatei: Ca2+ (activating) [Sprott 1987]; Iron (non-heme iron) [Sprott 1987]; Mg2+ (activating) [Sprott 1987]; Nickel [Sprott 1987]
Specific activity in Methanospirillum hungatei: 0.847 µmol/min/mg (purified enzyme, F420-linked activity) [Sprott 1987]; 11.1 µmol/min/mg (purified enzyme, benzyl viologen-linked activity) [Sprott 1987]
Subunits in Methanospirillum hungatei: multimer (alpha,beta 5 * 50700 + 15 * 30700, SDS-PAGE, electron microscopy) [Sprott 1987]
Molecular weight in Methanospirillum hungatei: 30700 Da (alpha,beta 5 * 50700 + 15 * 30700, SDS-PAGE, electron microscopy) [Sprott 1987]; 50700 Da (alpha,beta 5 * 50700 + 15 * 30700, SDS-PAGE, electron microscopy) [Sprott 1987]; 720000 Da [Sprott 1987]
Stability in Methanospirillum hungatei: freezing and thawing changes properties of enzyme, different behavior in anion exchange chromatography [Sprott 1987]; unstable in prereduced buffer, dramatic decline of activity after 2 h [Sprott 1987]
Storage in Methanospirillum hungatei: liquid nitrogen, in presence of 50% sucrose and 10% glycerol, stable [Sprott 1987]
Natural substrates and products in Methanothermobacter marburgensis: H2 + oxidized coenzyme F420 -> reduced coenzyme F420 [Allegretti 2014, Vitt 2014]
Cofactors in Methanothermobacter marburgensis: coenzyme F420 [Allegretti 2014, Vitt 2014]; FAD [Allegretti 2014]; [4Fe-4S]-center [Allegretti 2014, Vitt 2014]; [Ni-Fe]-center [Allegretti 2014]
Subunits in Methanothermobacter marburgensis: heterotrimer (1 * 43000 + 1 * 31000 + 1 * 26000, SDS-PAGE) [Allegretti 2014]; heterotrimer [Vitt 2014]
Crystal structure in Methanothermobacter marburgensis: structure determined by near-atomic resolution cryo-electron microscopy with and without bound substrate F420. The 1.2-MDa complex contains 12 copies of the heterotrimer, which form a spherical protein shell with a hollow core. There is strong electron density of the chains of metal clusters running parallel to the protein shell, and the F420-binding site is located at the end of the chain near the outside of the spherical structure [Mills 2013]
Cloning in Methanothermobacter marburgensis: expressed in Escherichia coli BL21(DE3) cells [Allegretti 2014, Vitt 2014]
Purification in Methanothermobacter marburgensis: strictly anaerobic conditions [Mills 2013]
Natural substrates and products in Geobacter metallireducens: H2 + oxidized coenzyme F420 -> reduced coenzyme F420 [Holmes 2018]; generation of F420H2 by Fpo with electrons derived from DIET requires an abundance of reduced methanophenazine [Holmes 2018]
Function in Geobacter metallireducens: metabolism (electrons delivered to methanophenazine in the cell membrane are transferred to Fpo. Proton translocation drives Fpo-catalyzed reduction of F420 to F420H2. Half of the F420H2 produced serves as a reductant in the carbon dioxide reduction pathway. The remaining F420H2 is the electron donor for HdrABC, which reduces ferredoxin and CoM-S-S-CoB in an electron bifurcation reaction. Fpo plays a key role in electron transport for carbon dioxide reduction to methane during direct interspecies electron transfer (DIET)) [Holmes 2018]; physiological function (the external proton gradient necessary to drive the otherwise thermodynamically unfavorable reverse electron transport for F420H2 dehydrogenase (Fpo)-catalyzed F420 reduction (in Methanosarcina barkeri) is derived from protons released from Geobacter metallireducens metabolism. Enzyme Fpo plays a key role in electron transport for carbon dioxide reduction to methane during direct interspecies electron transfer (DIET). During methylotrophic methanogenesis in Methanosarcina barkeri, Fpo oxidizes F420H2 with the reduction of methanophenazine in the membrane, coupled with vectorial proton translocation to the outside of the membrane. Under some conditions Fpo may catalyze the reverse reaction in which reduced methanophenazine serves as the electron donor for the reduction of F420. In this direction, proton translocation through Fpo into the cytoplasm is required in order to make the reaction thermodynamically favorable. The Fpo-catalyzed reduction of F420 is proton balanced) [Holmes 2018]
Expression in Geobacter metallireducens: up-regulated (transcripts for genes for most of the subunits for the membranebound F420H2 dehydrogenase, Fpo, are higher in direct interspecies electron transfer (DIET)-grown cells compared to hydrogen interspecies electron transfer (HIT) grown cells, overview) [Holmes 2018]
Localisation in Geobacter metallireducens: membrane (transmembrane protein) [Holmes 2018]
Natural substrates and products in Methanococcus vannielii: H2 + coenzyme F420 -> reduced coenzyme F420 (enzyme of methanogenesis pathway) [Yamazaki 1982]
Substrates and products in Methanococcus vannielii: H2 + coenzyme F420 -> reduced coenzyme F420 [Yamazaki 1982]; reduces tetrazolium dyes with molecular oxygen [Yamazaki 1982]
Metals and ions in Methanococcus vannielii: selenium (as selenocysteine, only present in 42000 D subunit) [Yamazaki 1982]
Subunits in Methanococcus vannielii: multimer (alpha,beta,gamma 56000 + 42000 + 35000, SDS-PAGE, three subunit species found but exact subunit composition not known) [Yamazaki 1982]
Molecular weight in Methanococcus vannielii: 340000 Da (gel filtration, enzyme tends to aggregate, aggregated form MW 1300000) [Yamazaki 1982]
Oxidation stability in Methanococcus vannielii: extremely oxygen sensitive, can be reactivated by incubation with molecular hydrogen and dithiothreitol [Yamazaki 1982]
Natural substrates and products in Methanococcus maripaludis: H2 + coenzyme F420 -> reduced coenzyme F420 (two alternative pathways, the F420-reducing hydrogenase and the Hmd-Mtd cycle (2-dependent methylenetetrahydromethanopterin dehydrogenase (Hmd) and F420H2-dependent methylenetetrahydromethanopterin dehydrogenase (Mtd) together reduce F420 with H2) can function in vivo for the reduction of F420 with H2. Furthermore, during growth on formate the same pathways function in reverse to produce H2 from F420H2. The lack of growth differences between the wild-type and mutant strains on H2 and CO2 suggests that neither pathway for F420 reduction is rate limiting. However, in nature the F420-reducing hydrogenase may constitute the major pathway when sufficient nickel is present, while the Hmd-Mtd cycle may be important when nickel is limiting) [Hendrickson 2008]
Substrates and products in Methanococcus maripaludis: H2 + coenzyme F420 -> reduced coenzyme F420 [Hendrickson 2008]
Function in Methanococcus maripaludis: physiological function in the absence of hydrogenase Vhu, growth on hydrogen still occurs, albeit slowly [Costa 2013]
Subunits in Methanococcus maripaludis: More the delta subunit of hydrogenase VhuD is central to the interaction of formate dehydrogenase Fdh and heterodisulfide reductase-associated hydrogenase Vhu with heterodisulfide reductase HdrA. Under conditions where both Fdh and Vhu are expressed, these enzymes compete for binding to VhuD, which in turn binds to HdrA. Under these conditions, both enzymes are fully functional and are bound to VhuD in substoichiometric quantities. Fdh copurifies specifically with VhuD in the absence of other hydrogenase subunits [Costa 2013]
Natural substrates and products in Methanobacterium bryantii: H2 + coenzyme F420 -> reduced coenzyme F420 (enzyme of methanogenesis pathway) [Jin 1983]
Substrates and products in Methanobacterium bryantii: H2 + coenzyme F420 -> reduced coenzyme F420 [Jin 1983]; H2 + methyl viologen -> ? [Jin 1983]
Specific activity in Methanobacterium bryantii: 0.0014 µmol/min/mg (methyl viologen-linked activity) [Jin 1983]; 0.155 µmol/min/mg (F420-linked activity) [Jin 1983]
Natural substrates and products in Methanosarcina barkeri DSM 804: H2 + oxidized coenzyme F420 -> reduced coenzyme F420 [Michel 1995, Fiebig 1989]; H2 + oxidized methyl viologen -> reduced methyl viologen [Fiebig 1989]
Substrates and products in Methanosarcina barkeri DSM 804: H2 + oxidized benzyl viologen -> reduced benzyl viologen [Michel 1995]; H2 + oxidized coenzyme F0 -> reduced coenzyme F20 (cofactor F0 i.e. 7,8-didemethy1-8-hydroxy-S-deazaflavin) [Michel 1995]
Natural substrates and products in Methanobacterium formicicum MF: H2 + coenzyme F420 -> reduced coenzyme F420 (enzyme of methanogenesis pathway) [Jin 1983]
Substrates and products in Methanobacterium formicicum MF: H2 + coenzyme F420 -> reduced coenzyme F420 [Jin 1983]; H2 + methyl viologen -> ? [Jin 1983]
Natural substrates and products in Methanothermobacter thermautotrophicus Marburg / DSM 2133: H2 + coenzyme F420 -> reduced coenzyme F420 (enzyme of methanogenesis pathway) [Braks 1994]
Substrates and products in Methanothermobacter thermautotrophicus Marburg / DSM 2133: H2 + coenzyme F420 -> reduced coenzyme F420 [Braks 1994]; H2 + methyl viologen -> ? [Braks 1994]
Natural substrates and products in Methanosarcina barkeri Fusaro / DSM 804: H2 + coenzyme F420 -> reduced coenzyme F420 (enzyme of methanogenesis pathway) [Mukhopadhyay 1993]
Substrates and products in Methanosarcina barkeri Fusaro / DSM 804: H2 + coenzyme F420 -> reduced coenzyme F420 [Mukhopadhyay 1993]

Enzyme: EC 1.12.98.1: coenzyme F420 hydrogenase.
Protein in Methanocaldococcus jannaschii: studied in [Shah 1990]
Protein in Methanospirillum hungatei: studied in [Sprott 1987]
Protein in Methanothermobacter marburgensis: frhA (D9PYF9) [Mills 2013]; studied in [Allegretti 2014, Vitt 2014]
Names used in Methanothermobacter marburgensis: F420-reducing [NiFe]-hydrogenase [Mills 2013]; FRH [Mills 2013, Allegretti 2014]; F420-reducing [NiFe] hydrogenase [Allegretti 2014]; FrhABG [Vitt 2014]
Protein in Geobacter metallireducens: studied in [Holmes 2018]
Names used in Geobacter metallireducens: F420H2 dehydrogenase [Holmes 2018]; Fpo [Holmes 2018]
Protein in Methanococcus vannielii: studied in [Yamazaki 1982]
Protein in Methanococcus maripaludis: studied in [Hendrickson 2008]; vhuD (Q6LWL3) [Costa 2013]
Names used in Methanococcus maripaludis: VhuD [Costa 2013]
Protein in Methanobacterium bryantii: studied in [Jin 1983]
Protein in Methanosarcina barkeri DSM 804: frhB (P80490), frhA (P80489), frhG (P80491) (P80490: subunit beta, P80489: subunit alpha, P80491: subunit gamma) [Michel 1995, Fiebig 1989]
Protein in Methanobacterium formicicum MF: studied in [Jin 1983]
Protein in Methanothermobacter thermautotrophicus Marburg / DSM 2133: studied in [Braks 1994]
Protein in Methanosarcina barkeri Fusaro / DSM 804: activity inducible by choice of substrate [Mukhopadhyay 1993]
Protein in Methanobacterium sp.: studied in [Perona-Vico1 2019]
Names used in Methanobacterium sp.: F420-reducing [NiFe]-hydrogenase [Perona-Vico1 2019]; FRH [Perona-Vico1 2019]

References:
[Mukhopadhyay 1993] Mukhopadhyay, B.; Purwantini, E.; Daniels, L. Effect of methanogenic substrates on coenzyme f420-dependent N5,N10-methylene-H4MPT dehydrogenase, N5,N10-methenyl-H4MPT cyclohydrolase and F420-reducing hydrogenase activities in Methanosarcina barkeri (1993), Arch. Microbiol., 159, 141-146.
[Yamazaki 1982] Yamazaki, S. A selenium-containing hydrogenase from Methanococcus vannielii. Identification of the selenium moiety as a selenocysteine residue (1982), J. Biol. Chem., 257, 7926-7929.
[Jin 1983] Jin, S.L.C.; Blanchard, D.K.; Chen, J.S. Two hydrogenases with distinct electron-carrier specificity and subunit composition in Methanobacterium formicicum (1983), Biochim. Biophys. Acta, 748, 8-20.
[Sprott 1987] Sprott, G.D.; Shaw, K.M.; Beveridge, T.J. Properties of the particulate enzyme F420-reducing hydrogenase isolated from Methanospirillum hungatei (1987), Can. J. Microbiol., 33, 896-904.
[Shah 1990] Shah, N.N.; Clark, D.S. Partial purification and characterization of two hydrogenases from the extreme thermophile Methanococcus jannaschii (1990), Appl. Environ. Microbiol., 56, 858-863.
[Braks 1994] Braks, I.J.; Hoppert, M.; Roge, S.; Mayer, F. Structural aspects and immunolocalization of the F420-reducing and non-F420-reducing hydrogenases from Methanobacterium thermoautotrophicum Marburg (1994), J. Bacteriol., 176, 7677-7687.
[Michel 1995] Michel, R.; Massanz, C.; Kostka, S.; Richter, M.; Fiebig, K. Biochemical characterization of the 8-hydroxy-5-deazaflavin-reactive hydrogenase from Methanosarcina barkeri Fusaro (1995), Eur. J. Biochem., 233, 727-735.
[Hendrickson 2008] Hendrickson, E.L.; Leigh, J.A. Roles of coenzyme F420-reducing hydrogenases and hydrogen- and F420-dependent methylenetetrahydromethanopterin dehydrogenases in reduction of F420 and production of hydrogen during methanogenesis (2008), J. Bacteriol., 190, 4818-4821.
[Mills 2013] Mills, D.; Vitt, S.; Strauss, M.; Shima, S.; Vonck, J. De novo modeling of the F420-reducing [NiFe]-hydrogenase from a methanogenic archaeon by cryo-electron microscopy (2013), eLife, 2013, e00218.
[Costa 2013] Costa, K.C.; Lie, T.J.; Xia, Q.; Leigh, J.A. VhuD facilitates electron flow from H2 or formate to heterodisulfide reductase in Methanococcus maripaludis (2013), J. Bacteriol., 195, 5160-5165.
[Fiebig 1989] Fiebig, K.; Friedrich, B. Purification of the F420-reducing hydrogenase from Methanosarcina barkeri (strain Fusaro) (1989), Eur. J. Biochem., 184, 79-88.
[Allegretti 2014] Allegretti, M.; Mills, D.J.; McMullan, G.; Kuehlbrandt, W.; Vonck, J. Atomic model of the F420-reducing [NiFe] hydrogenase by electron cryo-microscopy using a direct electron detector (2014), eLife, 3, e01963 .
[Vitt 2014] Vitt, S.; Ma, K.; Warkentin, E.; Moll, J.; Pierik, A.J.; Shima, S.; Ermler, U. The F420-reducing [NiFe]-hydrogenase complex from Methanothermobacter marburgensis, the first X-ray structure of a group 3 family member (2014), J. Mol. Biol., 426, 2813-2826 .
[Holmes 2018] Holmes, D.; Rotaru, A.; Ueki, T.; Shrestha, P.; Ferry, J.; Lovley, D. Electron and proton flux for carbon dioxide reduction in Methanosarcina barkeri during direct interspecies electron transfer (2018), Front. Microbiol., 9, 3109 .
[Perona-Vico1 2019] Perona-Vico1, E. Blasco-Gomez, R.; Colprim, J.; Puig, S.; Baneras, L. [NiFe]-hydrogenases are constitutively expressed in an enriched Methanobacterium sp. population during electromethanogenesis (2019), PLOS One, 14, e0215029 .